Automatic matches of the figure's words to Homo sapiens gene names (unchecked): BMP4, MGP, VEGFA, LFNG, SIRT1, NOTCH1, DLL4

Caption: Angiogenesis is characterized by iteratively repeating phases that are tightly organized over space and time (A). During these phases, ECs co-ordinate and compete via cell–cell signaling pathways that determine the dynamic patterning of EC selected to acquire the tip or stalk cell behavior (B). The cross-talk between these pathways and the delays in between the different signaling phases create short- (over hours) and long-term (over days) fluctuations in the respective signaling activities that in turn affect the temporal dynamics of tip–stalk selection and shuffling, which in turn strongly influence the final vascular topology (C). ALK1, activin receptor-like kinase 1; BMP, bone morphogenic protein; CV2, Crossveinless-2; DLL4, delta-like ligand 4; EC, endothelial cell; MGP, matrix gamma-carboxyglutamic acid protein;N1ICD, NOTCH1–intracellular domain; NOTCH1, ; SIRT1, Sirtuin-1; VE-cad, vascular endothelial cadherin; VEGFA, vascular endothelial growth factor A; VEGFR, vascular endothelial growth factor receptor
Paper: Temporal dynamics of angiogenesis: the emerging role of mechanoregulated pathways. Shayan Zarin-Bal, et al. Biochem Soc Trans. 2025 Aug 04;NA(NA). PMC12410000, F1
Pathway figure: Temporal dynamics of angiogenesis driven by cell-cell signaling
